PDE3A (Homo sapiens): relations recorded in Recon X
The pairs below are inferred automatically from reactions and complexes. Any citations are for those, not for the pair itself.

PDE3A catalyses a step that follows the step catalysed by ADCY1 [PMID 1427768, 1677768, 2001286, 2114169, 3104109, 6328915 and 60 more]; ADCY10 [PMID 1427768, 1677768, 2001286, 2114169, 3104109, 6328915 and 60 more]; ADCY3 [PMID 1427768, 1677768, 2001286, 2114169, 3104109, 6328915 and 61 more]; ADCY4 [PMID 1427768, 1677768, 2001286, 2114169, 3104109, 6328915 and 60 more]; ADCY5 [PMID 1427768, 1677768, 2001286, 2114169, 3104109, 6328915 and 60 more]; ADCY6 [PMID 1427768, 1677768, 2001286, 2114169, 3104109, 6328915 and 60 more]; ADCY7 [PMID 1427768, 1677768, 2001286, 2114169, 3104109, 6328915 and 60 more]; ADCY9 [PMID 1427768, 1677768, 2001286, 2114169, 3104109, 6328915 and 60 more]; GUCY1A1 [PMID 1352257, 7601467, 7761400, 7777544, 7954658, 8786098 and 24 more]; GUCY1A2 [PMID 1352257, 7601467, 7761400, 7777544, 7954658, 8786098 and 24 more]; GUCY1B1 [PMID 1352257, 7601467, 7761400, 7777544, 7954658, 8786098 and 24 more]; GUCY1B2 [PMID 1352257, 7601467, 7761400, 7777544, 7954658, 8786098 and 24 more]; GUCY2C [PMID 1352257, 7601467, 7761400, 7777544, 7954658, 8786098 and 24 more]; GUCY2D [PMID 1352257, 7601467, 7761400, 7777544, 7954658, 8786098 and 24 more]; GUCY2F [PMID 1352257, 7601467, 7761400, 7777544, 7954658, 8786098 and 24 more]; NPR1 [PMID 1352257, 7601467, 7761400, 7777544, 7954658, 8786098 and 24 more].
PDE3A catalyses a step that precedes the step catalysed by AACS [PMID 8884271, 9210593, 9419816, 10725373, 10872825, 10906126 and 14 more]; ACSL1 [PMID 8884271, 9210593, 9419816, 10725373, 10872825, 10906126 and 14 more]; ACSL3 [PMID 8884271, 9210593, 9419816, 10725373, 10872825, 10906126 and 14 more]; ACSL4 [PMID 8884271, 9210593, 9419816, 10725373, 10872825, 10906126 and 14 more]; AK1 [PMID 8884271, 9210593, 9419816, 10725373, 10872825, 10906126 and 13 more]; AK5 [PMID 8884271, 9210593, 9419816, 9434148, 10725373, 10872825 and 14 more]; AK7 [PMID 8884271, 9210593, 9419816, 10725373, 10872825, 10906126 and 13 more]; AKR1A1 [PMID 8786098, 8884271, 9210593, 9419816, 9624146, 9716380 and 12 more]; AKR1B1 [PMID 8786098, 8884271, 9210593, 9419816, 9624146, 9716380 and 12 more]; ALDH1A3 [PMID 8884271, 9210593, 9419816, 10725373, 10872825, 10906126 and 15 more]; ALDH3A1 [PMID 8884271, 9210593, 9419816, 10725373, 10872825, 10906126 and 15 more]; ALDH3B1 [PMID 8884271, 9210593, 9419816, 10725373, 10872825, 10906126 and 15 more]; ALDH3B2 [PMID 8884271, 9210593, 9419816, 10725373, 10872825, 10906126 and 15 more]; AMPD1 [PMID 1400401, 1429593, 2345176, 8562305, 8884271, 9102399 and 26 more]; AMPD2 [PMID 1400401, 1429593, 2345176, 8562305, 8884271, 9102399 and 26 more]; AMPD3 [PMID 1400401, 1429593, 2345176, 8562305, 8884271, 9102399 and 26 more]; BAAT [PMID 8884271, 9210593, 9419816, 10725373, 10872825, 10906126 and 14 more]; FASN [PMID 8884271, 9210593, 9419816, 9759482, 10725373, 10872825 and 16 more]; GMPR [PMID 8188226, 8786098, 8884271, 9210593, 9419816, 9624146 and 12 more]; GMPR2 [PMID 8188226, 8786098, 8884271, 9210593, 9419816, 9624146 and 12 more]; GPD2 [PMID 1924964, 2009071, 2884217, 7341659, 8884271, 9210593 and 18 more]; GUK1 [PMID 8786098, 8884271, 9210593, 9419816, 9624146, 9716380 and 10 more]; LEFTY1 [PMID 438652, 6173037, 8884271, 9210593, 9419816, 10725373 and 18 more]; NT5C2 [PMID 8450671, 8786098, 8884271, 9210593, 9419816, 9624146 and 20 more]; OXSM [PMID 8884271, 9210593, 9419816, 9759482, 10725373, 10872825 and 16 more].
PDE3A catalyses a step that precedes the step catalysed by PRPS1 [PMID 8884271, 9210593, 9419816, 10725373, 10872825, 10906126 and 13 more]; PRPS2 [PMID 8884271, 9210593, 9419816, 10725373, 10872825, 10906126 and 13 more]; PYCR1 [PMID 438652, 6173037, 8884271, 9210593, 9419816, 10725373 and 18 more]; PYCR2 [PMID 438652, 6173037, 8884271, 9210593, 9419816, 10725373 and 18 more]; PYCR3 [PMID 438652, 6173037, 8884271, 9210593, 9419816, 10725373 and 18 more]; SLC27A2 [PMID 8884271, 9210593, 9419816, 10725373, 10872825, 10906126 and 13 more].
PDE3A controls consumption of 3',5'-cyclic AMP(1-) [PMID 8562305, 8884271, 9102399, 9210593, 9371714, 9419816 and 22 more]; 3',5'-cyclic GMP(1-) [PMID 8786098, 8884271, 9210593, 9419816, 9624146, 9716380 and 10 more].
PDE3A controls production of adenosine 5'-monophosphate [PMID 8884271, 9210593, 9419816, 10725373, 10872825, 10906126 and 13 more]; guanosine 5'-monophosphate(2-) [PMID 8786098, 8884271, 9210593, 9419816, 9624146, 9716380 and 10 more].